Taurine and hypotaurine metabolism in an organism that the file does not name
Subsystem of OptFlux repository model iCyh755, a genome-scale metabolic model of an organism that the file does not name. It holds 2 reactions and 2 genes.
The model file names no subsystems; reactions are grouped by the subsystem or pathway that their identifiers have in BiGG, VMH, KEGG or MetaCyc, so a group may be only a fragment of its pathway.

1. Acetyl-CoA:orthophosphate acetyltransferase, EC 2.3.1.8
   Phosphate + Acetyl-CoA ⇌ CoA + Acetylphosphate  (cytosol)
   Genes: Cyan8802_2640

2. ATP:acetate phosphotransferase, EC 2.7.2.1
   ATP + Acetate ⇌ ADP + Acetylphosphate  (cytosol)
   Genes: Cyan8802_3937

Genes: Cyan8802_2640, Cyan8802_3937